Pantethine Drug Metabolism (SMP0130939)

Organism: Homo sapiens
Category: Metabolite Pathway / Metabolic

Proteins:
Solute carrier organic anion transporter family member 1B1 (SLCO1B1, Q9Y6L6)

Compounds and other labels in the diagram:
Liver

Description:
Pantethine is a drug that is not metabolized by the human body as determined by current research and biotransformer analysis. Pantethine passes through the liver and is then excreted from the body mainly through the kidney.

References:
PMID 29126136, PMID 10358072, PMID 10601278, PMID 10644574